Pathway figure: Molecular mechanisms of anti-cancer therapy resistance mediated by integrins and PD-L1
Paper: Integrins in Cancer Drug Resistance: Molecular Mechanisms and Clinical Implications. Yoshinobu Kariya, et al. Int J Mol Sci. 2025 Apr;26(7). PMC11989024, F5
Candidate Homo sapiens genes, from OCR of the figure and alias matching: PDCD1, RPL17, CD274, STAT3, PTK2, NFKB1, TGFB1, TGFB2, TGFB3, SOX4

Caption: Molecular mechanisms of anti-cancer therapy resistance mediated by integrins and PD-L1. (a) αvβ3 and αvβ6 integrins promote PD-L1 expression in tumor cells, thereby facilitating immune surveillance evasion and leading to anti-PD-1 immunotherapy resistance. (b) PD-L1 directly interacts with β6 integrin in tumor cells, thereby activating the αvβ6 integrin/FAK/STAT3 signaling pathway, which suppresses cisplatin-induced apoptosis. In addition, αvβ6 integrin activates TGF-β from a latent precursor to induce SOX4 expression, which contributes to anti-PD-1 immunotherapy resistance. (c) PD-L1 directly binds to β1 integrin, thereby activating NF-κB signaling and conferring resistance to cisplatin
